SNORD99 (Homo sapiens): relations recorded in Comparative Toxicogenomics Database

SNORD99 is affected by Lactic Acid [PMID 30851411]; bisphenol A [PMID 34831106]; bisphenol F [PMID 34831106]; crocidolite asbestos [PMID 29523930]; methylisothiazolinone [PMID 31629900]; sodium arsenite [PMID 34032870]; valproic acid [PMID 29154799]; versicolorin A [PMID 32106047].